Possible Homo sapiens genes, matched automatically to the figure's text: STAT5B, JAK1, STAT5A

Caption: A selective Jak3 antagonist inhibits Janus kinase (Jak) activity, blocking early cytokine signalling and resultant signal transducer and activator of transcription (STAT) activation. The drug, CP-690 550, abrogates cytokine dependent gene regulation and subsequent lymphocyte activation. In this manner it blocks transplant rejection. STATs also have critical functions in mediating cytokine signalling and in principle, targeting STATs would also be useful to generate novel immunosuppressants.
Paper: Targeting the Jak/STAT pathway for immunosuppression. J O'Shea. Ann Rheum Dis. 2004 Nov;63(Suppl 2):ii67-ii71. PMC1766780, Figure 3
Pathway figure: A selective Jak3 antagonist inhibits Janus kinase (Jak) activity, blocking early cytokine signalling and resultant signal transducer and activator of transcription (STAT) activation
